4'-O-desmethyl-3-O-acetylpapaveroxine acetatehydrolase
KEGG reaction R11694

## Equation
4'-O-Desmethyl-3-O-acetylpapaveroxine + H2O <=> 4'-O-Desmethylpapaveroxine + Acetate

## Compounds
  H2O (C00001, H2O)
  Acetate (C00033, C2H4O2)
  4'-O-Desmethyl-3-O-acetylpapaveroxine (C21590, C23H25NO8)
  4'-O-Desmethylpapaveroxine (C21599, C21H23NO7)

## Substrate-product pairs
  4'-O-Desmethyl-3-O-acetylpapaveroxine / 4'-O-Desmethylpapaveroxine (RC00037)

## Pathways
  Isoquinoline alkaloid biosynthesis (map00950)
  Biosynthesis of secondary metabolites (map01110)

## Enzymes
  3-O-acetylpapaveroxine carboxylesterase (EC 3.1.1.105)

## Orthologs
  3-O-acetylpapaveroxine carboxylesterase (CXE1, K22097)
